# dimethylmaleate hydratase
EC 4.2.1.85
Class: Lyases > Carbon-oxygen lyases > Hydro-lyases
Systematic name: (2R,3S)-2,3-dimethylmalate hydro-lyase (dimethylmaleate-forming)
Also called: (2R,3S)-2,3-dimethylmalate hydro-lyase

Reaction:
  (2R,3S)-2,3-dimethylmalate = dimethylmaleate + H2O

Reactions in KEGG:
  2,3-Dimethylmaleate + H2O <=> (2R,3S)-2,3-Dimethylmalate (R03069)

Substrates:
  (2R,3S)-2,3-dimethylmalate

Products:
  dimethylmaleate; H2O

Pathways:
  Nicotinate and nicotinamide metabolism (map00760)
  Microbial metabolism in diverse environments (map01120)

Comment:
  Requires Fe2+. Inhibited by oxygen.

Orthologs:
  dimethylmaleate hydratase small subunit (dmdB, K20453)
  dimethylmaleate hydratase large subunit (dmdA, K20452)

History:
  EC 4.2.1.85 created 1989

References:
  Kollmann-Koch A and Eggerer H. Nicotinic acid metabolism. Dimethylmaleate hydratase. Hoppe Seylers Z Physiol Chem 365:847-57 (1984) PMID:6489933
